Candidate Homo sapiens genes, from OCR of the figure and alias matching: CD4, APC, IFNG
Candidate Mus musculus genes, from OCR of the figure and alias matching: Cd4, Apc, Ifng

Caption: Role of intra/extracellular TG2 and mTG within CD pathogenesis. Gliadin peptides are resistant to enzymatic and non-enzymatic digestion and reach the intestinal lamina propria by trans- and paracellular routes. Enzymatic modification of gliadin peptides by TG2 increases their antigenicity and is a prerequisite for MHC class II mediated antigen presentation resulting in T and B cell activation. mTG used in food production can de- and/or transamidate gliadin peptides and create neo-epitopes, whereas active mTG released from the intestinal microbiota could modify peptides within the gut lumen. At the intracellular pathway, gliadin peptides reach the ER by phagosome-to-cytosol pathway. Within the ER, deamidation of gliadin peptides by active TG2 and mTG might occur, an effect that could be reduced via inhibition of TG2 (but not of mTG) by ERp57. The corresponding deamidated peptides might serve as substrate for MHC class I mediated immunogenic cross presentation ending up by the action of intraepithelial lymphocytes in villous atrophy, whereas native peptides could potentially induce tolerance via cross presentation.
Paper: Tissue Transglutaminase but Not Microbial Transglutaminase Is Inhibited by Exogenous Oxidative Substances in Celiac Disease. Sebastian Stricker, et al. Int J Mol Sci. 2022 Feb;23(4):2248. PMC8879474, F5
Pathway figure: Tissue Transglutaminase but Not Microbial Transglutaminase Is Inhibited by Exogenous Oxidative Substances in Celiac Disease
